Eif4g1: innate immunity interactions
Curated in InnateDB. Organism: Mus musculus.

- Eed physically associates with Eif4g1 (physical association). coimmunoprecipitation, stem cell, embryo, PMID 24457600